WDR43: pathway-derived functional interactions
Reactome functional interaction network. Organism: Homo sapiens.

WDR43 acts on [activation, same complex, shared input] BMS1, DCAF13, DDX47, DDX49, DDX52, DHX37, EMG1, FBL, FCF1, IMP3, IMP4, KRR1, MPHOSPH10, NOC4L, NOL6, NOP14, NOP56, NOP58, PDCD11, PWP2, RCL1, RPS14, RPS2, RPS6, RPS7, RPS9, RRP36, RRP7A, RRP9, SNU13, TBL3, UTP11, UTP14A, UTP18, UTP20, UTP25, UTP3, UTP6, WDR3, WDR36, WDR46.
WDR43 acts on and is acted on by [activation, catalysis] XRN2.
WDR43 is acted on by [activation, catalysis, same reaction] MTREX.
WDR43 is acted on by [activation, catalysis] EXOSC10, EXOSC5.
WDR43 is acted on by [activation] BOP1, NOL12, RBM28, RRP1.
WDR43 is acted on by [catalysis] C1D, EXOSC1, EXOSC2, EXOSC3, EXOSC4, EXOSC6, EXOSC7, EXOSC8, EXOSC9, MPHOSPH6.
WDR43 is functionally linked, without direction, to [same complex, shared input] HEATR1, NOL11, UTP15, UTP4, WDR75.
WDR43 is functionally linked, without direction, to [same reaction] FTSJ3, NCL, NIP7, RPS11, RPS13, RPS15A, RPS16, RPS23, RPS24, RPS27, RPS27L, RPS28, RPS3A, RPS5, RPS8.